Organism: Homo sapiens

Receptors in cell-cell communication lists:
PPARA (Peroxisome proliferator-activated receptor alpha): listed by MEBOCOST; metabolite nuclear receptor

Ligand: 7-a,27-Dihydroxycholesterol